TGM2 (transglutaminase 2)
Homo sapiens, iPTMnet

Substrates (phosphorylation sites) (1):
- H3C1 (H3 clustered histone 1): S11 (SIGNOR); PMID 16407273
